O-mycaminosyltylonolide 6-deoxyallosyltransferase
KEGG ortholog K15993
Symbol: tylN
EC: 2.4.1.317

Reactions catalysed
  5-O-beta-D-Mycaminosyltylonolide + dTDP-6-deoxy-D-allose <=> Demethyllactenocin + dTDP (R06451)

Pathways
  Biosynthesis of 12-, 14- and 16-membered macrolides (map00522)
  Type I polyketide structures (map01052)
  Metabolic pathways (map01100)
  Biosynthesis of secondary metabolites (map01110)

Modules
  Tylosin biosynthesis, methylmalonyl-CoA + malonyl-CoA => tylactone => tylosin (M00773)

Functional classification
  KEGG Orthology (KO) > Brite Hierarchies > Protein families: metabolism > Polyketide biosynthesis proteins
  Enzymes > 2. Transferases > 2.4  Glycosyltransferases > 2.4.1  Hexosyltransferases > 2.4.1.317  O-mycaminosyltylonolide 6-deoxyallosyltransferase
  Polyketide biosynthesis proteins > Polyketide tailoring proteins > Glycosyltransferase

Cross-references
  CAZy: GT1

References
  Rawlings BJ. Type I polyketide biosynthesis in bacteria (part B). Nat Prod Rep 18:231-81 (2001) doi:10.1039/B100191O
  Wilson VT and Cundliffe E. Characterization and targeted disruption of a glycosyltransferase gene in the tylosin producer, Streptomyces fradiae. Gene 214:95-100 (1998) PMID:9651492
